Reaction: R group 1 Coenzyme A (MNXM162774) = Rtotalcoa c (MNXM4801)
Not balanced or not checked.

The same reaction in each source database:
- BiGG: Rtotalcoa c = R group 1 Coenzyme A

Names: R total flux

Source identifiers: BiGG RTOT1_cho
MetaNetX MNXR138801
